Organism: Caulobacterales
Source: RegPrecise 3
Regulator type: Transcription factor
Regulation mode: repressor
Genomes: Caulobacter crescentus CB15 (3 genes); Caulobacter sp. K31 (3 genes); Phenylobacterium zucineum HLK1 (3 genes); Caulobacter segnis ATCC 21756 (3 genes)
Most common sites: CTTCAACATCTTGTGG, CCACAAGATATAGCGG, CCGCAACATCTATTGA, TCACAACATCTTGTGG, CCACTAGATGAACCGA, CCACAAGATGTAGCGG

Regulated gene orthologs, most conserved first:
- nrdA (Ribonucleotide reductase of class Ia (aerobic), alpha subunit (EC 1.17.4.1)): 4 of 4 genomes (CC3492, Caul_4661, PHZ_c0341, Cseg_3903)
- nrdJ (Ribonucleotide reductase of class II (coenzyme B12-dependent) (EC 1.17.4.1)): 4 of 4 genomes (CC1889, Caul_2560, PHZ_c1855, Cseg_2178)
- nrdB (Ribonucleotide reductase of class Ia (aerobic), beta subunit (EC 1.17.4.1)): 4 of 4 genomes (CC0260, Caul_4709, PHZ_c0344, Cseg_3897)

Regulog: NrdR - Caulobacterales
Biological process: Deoxyribonucleotide biosynthesis
Effector: Deoxyribonucleotides
Regulator family: NrdR
